Pathway figure: Canonical B2-adrenergic receptor (B2-AR) signaling response, the anti-inflammatory cytokine profile mediated by protein kinase A (PKA), and the major anti-inflammatory cellular mediators of the resulting anti-inflammatory immune response
Paper: Sympathetic Nerve Hyperactivity in the Spleen: Causal for Nonpathogenic-Driven Chronic Immune-Mediated Inflammatory Diseases (IMIDs)?. Denise L. Bellinger, et al. Int J Mol Sci. 2018 Apr;19(4):1188. PMC5979464, Figure 4
Possible Homo sapiens genes, matched automatically to the figure's text: AR, GRK5, GRK6, GRK1, GRK2

Caption: (A) Canonical β2-adrenergic receptor (β2-AR) signaling response, the anti-inflammatory cytokine profile mediated by protein kinase A (PKA), and the major anti-inflammatory cellular mediators of the resulting anti-inflammatory immune response. (B) The physiological G protein-coupled receptor kinase (GRK)1/2-mediated β2-AR desensitization/downregulation in spleen cells from rats with inflammatory arthritis, the reported directional changes in cytokine profiles compared with controls, and the predicted cellular mediators of the resulting immune response. (C) The pathological GRK5/6-mediated activation of the ERK1/2 pathway in immune cells from lymph node cells that drain the affected joints (DLN cells) from rats with inflammatory arthritis, the reported directional changes in cytokine profiles compared with controls, and the predicted cellular mediators of the resulting immune response. Predicted immune cell mediators are based on well-documented functions and cytokine profiles secreted by specific populations of immune cells, particularly the secretion of the anti-inflammatory cytokines, interleukin (IL)-10 and tumor growth factor-β (TGF-β) by regulatory B and T cells (Breg and Treg, respectively), IL-10 by myeloid dendritic cells (mDC), tumor necrosis factor (TNF)-α by macrophages, IL-2 by Th2 cells, and interferon (IFN)-γ by T-helper (Th)1 and Th17/Th1 cells. Predicted M1 and M2 macrophages are based on their ability to drive a Th1/Th17 or Th2-type immune responses. SNS, sympathetic nervous system.
